1,2-di-(9Z-octadecenoyl)-sn-glycero-3-phosphoethanolamine + 2 H2O = sn-glycero-3-phosphoethanolamine + 2 (9Z)-octadecenoate + 2 H(+)
Rhea reaction RHEA:60624

Left side:
- 1,2-di-(9Z-octadecenoyl)-sn-glycero-3-phosphoethanolamine [1,2-dioleoyl-sn-glycero-3-phosphoethanolamine zwitterion]: CHEBI:74986; formula C41H78NO8P, charge 0; SMILES CCCCCCCC/C=C\CCCCCCCC(=O)OC[C@H](COP(=O)([O-])OCC[NH3+])OC(=O)CCCCCCC/C=C\CCCCCCCC
- 2 x H2O [water]: CHEBI:15377; formula H2O, charge 0; SMILES O
Right side:
- sn-glycero-3-phosphoethanolamine [2-ammonioethyl (2R)-2,3-dihydroxypropyl phosphate zwitterion]: CHEBI:143890; formula C5H14NO6P, charge 0; SMILES [NH3+]CCOP(=O)([O-])OC[C@H](O)CO
- 2 x (9Z)-octadecenoate [oleate]: CHEBI:30823; formula C18H33O2, charge -1; SMILES CCCCCCCC/C=C\CCCCCCCC(=O)[O-]
- 2 x H(+) [hydron]: CHEBI:15378; formula H, charge 1; SMILES [H+]
Reaction SMILES (left to right): CCCCCCCC/C=C\CCCCCCCC(=O)OC[C@H](COP(=O)([O-])OCC[NH3+])OC(=O)CCCCCCC/C=C\CCCCCCCC.[H]O[H].[H]O[H]>>[NH3+]CCOP(=O)([O-])OC[C@H](O)CO.CCCCCCCC/C=C\CCCCCCCC(=O)[O-].CCCCCCCC/C=C\CCCCCCCC(=O)[O-].[H+].[H+]
Status: approved, chemically balanced.
Specific form of: a 1,2-diacyl-sn-glycero-3-phosphoethanolamine + 2 H2O = sn-glycero-3-phosphoethanolamine + 2 a carboxylate + 2 H(+) (RHEA:32971)

Enzymes curated in Swiss-Prot (3 proteins, 3 organisms):
- Vibrio cholerae serotype O1 (strain ATCC 39315 / El Tor Inaba N16961): capV, cGAMP-activated phospholipase (Q9KVG8; physiological direction left-to-right; experimental; PMID:29891656)
- Escherichia coli (strain TW11681): capV, cGAMP-activated phospholipase (P0DTE9; physiological direction left-to-right; by similarity)
- Pseudomonas aeruginosa (strain BWHPSA011 / Pa011): capV, cGAMP-activated phospholipase (P0DX85; physiological direction left-to-right; curator inference; PMID:36750095)

Literature: PMID:38447580, PMID:29891656
